Hierarchy: Therapeutic Category of Drugs in Japan (part 5 of 5)
KEGG BRITE hierarchy br08301

6 Agents against pathologic organisms and parasites
      D02505 Tazobactam and piperacillin (JP19)
      D10779 Ceftazidime and avibactam
      D08772 Cefoperazone sodium and sulbactam sodium (JP19)
      D02222 Meropenem (USP); Meropenem hydrate (JP19)
      D01836 Doripenem hydrate (JP19)
      D01057 Biapenem (JAN/USAN/INN)
      D09598 Tebipenem pivoxil (JAN/USAN/INN)
      D00344 Imipenem and cilastatin sodium (JP19)
      D02509 Panipenem and betamipron (JP19)
      D01839 Faropenem sodium hydrate (JP19)
      D10577 Ceftolozane sulfate and tazobactam sodium
  614 Acting mainly on gram-positive bacteria and mycoplasma
    6141 Erythromycins
      D00140 Erythromycin (JP19/USP/INN)
      D01361 Erythromycin ethylsuccinate (JP19/USP)
      D02009 Erythromycin lactobionate (JP19/USP)
      D02184 Erythromycin stearate (JP19/USP)
    6142 Spiramycin antibiotics
      D02420 Acetylspiramycin (JP19)
    6143 Kitasamycins
    6144 Oleandomycins
    6145 Josamycins
    6146 Midecamycins
    6149 Others
      D01710 Roxithromycin (JP19/USAN/INN)
      D00276 Clarithromycin (JP19/USP/INN)
      D02134 Azithromycin hydrate (JP19)
  615 Acting mainly on gram-positive bacteria, gram-negative bacteria, rickettsia and chlamydia
    6151 Chloramphenicols
      D00104 Chloramphenicol (JP19/USP/INN)
      D02185 Chloramphenicol sodium succinate (JP19/USP)
    6152 Tetracycline antibiotics
      D02122 Tetracycline hydrochloride (JP19/USP)
      D02129 Doxycycline hyclate (USP); Doxycycline hydrochloride hydrate (JP19)
      D00850 Minocycline hydrochloride (JP19/USP)
      D00290 Demeclocycline hydrochloride (USP); Demethylchlortetracycline hydrochloride (JP19)
    6159 Others
  616 Acting mainly on acid-fast bacteria
    6161 Streptomycin antibiotics
      D01350 Streptomycin sulfate (JP19/USP)
    6162 Cycloserines
      D00877 Cycloserine (JP19/USP/INN)
    6163 Capreomycins
    6164 Rifampicins
      D00211 Rifampin (USP); Rifampicin (JP19/INN)
    6165 Enviomycins
    6169 Others
      D03262 Kanamycin sulfate (JP19)
      D00865 Amikacin sulfate (JP19/USP)
      D00424 Rifabutin (JAN/USP/INN)
  617 Acting mainly on mold
    6171 Nystatins
    6172 Griseofulvins
    6173 Amphotericin B
      D00203 Amphotericin B (JP19/USP/INN)
    6179 Others
      D00578 Voriconazole (JP19/USP/INN)
      D02555 Posaconazole (JAN/USAN/INN)
      D02501 Caspofungin acetate (JAN/USAN)
      D02465 Micafungin sodium (JAN/USAN)
      D11010 Micafungin sodium hydrate (JAN)
      D10643 Isavuconazonium sulfate (JAN/USAN)
  619 Miscellaneous
    6191 Penicillins combinations
      D02502 Ampicillin and cloxacillin
    6192 Tetracyclines combinations
    6193 Other antibiotics combinations
    6199 Miscellaneous
      D10519 Rabeprazole, amoxicillin and clarithromycin
      D10520 Rabeprazole, amoxicillin and metronidazole
      D10775 Vonoprazan, amoxicillin and clarithromycin
      D10774 Vonoprazan, amoxicillin and metronidazole
      D02554 Rifaximin (JAN/USAN/INN)
62 Chemotherapeutics
  621 Sulfonamides
    6211 Sulfa drugs with thiazole
    6212 Sulfa drugs with isoxazole
    6213 Sulfa drugs with pyrimidine
    6214 Sulfa drugs with pyridazine
    6215 Sulfa drugs with pyrazole
    6219 Others
      D00448 Sulfasalazine (USP/INN); Salazosulfapyridine (JP19)
  622 Tuberculosis preparations
    6221 P-aminosalicylates
      D03368 Calcium para-aminosalicylate (JP19)
      D01643 Aluminoparaaminosalicylate calcium hydrate (JAN)
    6222 Isoniazids
      D00346 Isoniazid (JP19/USP/INN)
      D02002 Isoniazid sodium methanesulfonate hydrate (JAN)
      D09873 Bedaquiline fumarate (JAN/USAN)
      D09785 Delamanid (JAN/USAN)
    6223 Pyrazinamides
      D00144 Pyrazinamide (JP19/USP/INN)
    6224 Ethionamides
      D00591 Ethionamide (JP19/USP/INN)
    6225 Ethambutols
      D00878 Ethambutol hydrochloride (JP19/USP)
    6229 Others
  623 Leprostatics
    6231 Sulfones
      D00592 Dapsone (USP); Diaphenylsulfone (JAN)
    6232 Chaulmoogra oils
    6239 Others
      D00278 Clofazimine (JAN/USP/INN)
      D00754 Thalidomide (JAN/USP/INN)
  624 Synthetic antibacterials
    6241 Pyridonecarboxylic acids
      D00453 Ofloxacin (JP19/USP/INN)
      D00186 Ciprofloxacin (JP19/USP/INN)
      D02216 Ciprofloxacin hydrochloride (USP); Ciprofloxacin hydrochloride hydrate (JP19)
      D00210 Norfloxacin (JP19/USP/INN)
      D00873 Lomefloxacin hydrochloride (JAN/USAN)
      D00588 Levofloxacin (USP); Levofloxacin hydrate (JP19)
      D00874 Moxifloxacin hydrochloride (JAN/USP)
      D01144 Prulifloxacin (JAN/INN)
      D05382 Pazufloxacin mesilate (JP19)
      D02540 Garenoxacin mesylate (USAN); Garenoxacin mesilate hydrate (JAN)
      D02475 Sitafloxacin (USAN); Sitafloxacin hydrate (JAN)
      D01996 Tosufloxacin tosylate hydrate (JP19)
      D10772 Lascufloxacin hydrochloride (JAN)
    6249 Others
      D00947 Linezolid (JAN/USAN/INN)
      D09686 Tedizolid phosphate (JAN/USAN)
  625 Antivirals
    6250 Antivirals
      D00222 Acyclovir (USP); Aciclovir (JP19/INN)
      D06298 Vidarabine (JAN)
      D00333 Ganciclovir (JAN/USP/INN)
      D00317 Famciclovir (JAN/USP/INN)
      D00398 Valacyclovir hydrochloride (USP); Valaciclovir hydrochloride (JP19)
      D10518 Valaciclovir hydrochloride hydrate (JAN)
      D03256 Valganciclovir hydrochloride (JAN/USP)
      D11472 Remdesivir (JAN/USAN)
      D11943 Molnupiravir (JAN/USAN)
      D02267 Foscarnet sodium hydrate (JAN)
      D00427 Ritonavir (JAN/USP/INN)
      D06478 Darunavir ethanolate (JAN)
      D12353 Ensitrelvir fumarate (USAN); Ensitrelvir fumaric acid (JAN)
      D12269 Nirmatrelvir and ritonavir
      D00413 Zidovudine (JP19/USP/INN)
      D00353 Lamivudine (JAN/USP/INN)
      D00891 Abacavir sulfate (JAN/USP)
      D01982 Tenofovir disoproxil fumarate (JAN/USAN)
      D04008 Entecavir (USP); Entecavir hydrate (JAN)
      D10605 Tenofovir alafenamide fumarate (JAN/USAN)
      D00435 Nevirapine (JAN/USP/INN)
      D09720 Rilpivirine (JAN/USAN/INN)
      D09958 Rilpivirine hydrochloride (JAN/USAN)
      D10624 Doravirine (JAN/USAN/INN)
      D01937 Zanamivir hydrate (JAN)
      D00900 Oseltamivir phosphate (JAN/USP)
      D03829 Peramivir (USAN/INN); Peramivir hydrate (JAN)
      D09547 Laninamivir octanoate hydrate (JAN)
      D07133 Raltegravir potassium (JAN/USAN)
      D10113 Dolutegravir sodium (JAN/USAN)
      D10548 Cabotegravir (JAN/USAN/INN)
      D10549 Cabotegravir sodium (JAN/USAN)
      D00423 Ribavirin (JP19/USP/INN)
      D10578 Ledipasvir and sofosbuvir
      D10827 Sofosbuvir and velpatasvir
      D11014 Glecaprevir and pibrentasvir
      D07507 Zidovudine and lamivudine
      D08775 Abacavir sulfate and lamivudine
      D02297 Emtricitabine and tenofovir disoproxil
      D02498 Lopinavir and ritonavir
      D10600 Dolutegravir, abacavir and lamivudine
      D10832 Darunavir and cobicistat
      D10835 Emtricitabine and tenofovir alafenamide
      D10755 Elvitegravir, cobicistat, emtricitabine and tenofovir alafenamide
      D10836 Emtricitabine, rilpivirine and tenofovir alafenamide
      D11039 Bictegravir, emtricitabine and tenofovir alafenamide
      D11282 Dolutegravir sodium and rilpivirine hydrochloride
      D11382 Darunavir, cobicistat, emtricitabine and tenofovir alafenamide
      D11522 Dolutegravir and lamivudine
      D06670 Maraviroc (JAN/INN)
      D04859 Maribavir (JAN/USAN/INN)
      D10801 Letermovir (JAN/USAN/INN)
      D11557 Tecovirimat hydrate (JAN)
      D11021 Baloxavir marboxil (JAN/USAN/INN)
      D10564 Amenamevir (JAN/INN)
      D09537 Favipiravir (JAN/USAN/INN)
      D12162 Lenacapavir sodium (JAN/USAN)
      D02737 Palivizumab (USAN/INN); Palivizumab (genetical recombination) (JAN)
      D12262 Tixagevimab and cilgavimab
      D12142 Casirivimab and imdevimab
      D11380 Nirsevimab (USAN); Nirsevimab (genetical recombination) (JAN)
      D12974 Sipavibart (INN); Sipavibart (genetical recombination) (JAN)
      D12153 Clesrovimab (USAN); Clesrovimab (genetical recombination) (JAN)
      D00777 Amantadine hydrochloride (JP19/USP)
      D13246 Doravirine and islatravir
  629 Miscellaneous
    6290 Miscellaneous
      D00416 Miconazole (JP19/USP/INN)
      D00282 Clotrimazole (JP19/USP/INN)
      D00322 Fluconazole (JP19/USP/INN)
      D01429 Fosfluconazole (JAN/INN)
      D01980 Luliconazole (JAN/USAN/INN)
      D10021 Efinaconazole (JAN/USAN/INN)
      D02219 Terbinafine hydrochloride (JP19/USP)
      D00323 Flucytosine (JP19/USP/INN)
      D10762 Fosravuconazole L-lysine ethanolate (JAN)
      D01995 Inosine pranobex (JAN)
      D02500 Imiquimod (JAN/USP/INN)
      D00285 Co-Trimoxazole (BAN)
      D00350 Itraconazole (JP19/USP)
      D00236 Atovaquone (JAN/USP/INN)
63 Biological preparations
  631 Vaccines
    6311 Bacterial vaccines
      D09189 Haemophilus b conjugate vaccine (tetanus toxoid conjugate)
      D12436 Tetravalent meningococcal vaccine (tetanus toxoid conjugate)
      D08776 Pneumococcal vaccine polyvalent
      D12205 Pneumococcal 15-valent conjugate vaccine
      D12207 Pneumococcal 20-valent conjugate vaccine
      D13153 Pneumococcal 21-valent conjugate vaccine
      D03063 BCG vaccine (USP); Freeze-dried BCG vaccine (for percutaneous use) (JP19)
      D12923 Purified Vi polysaccharide typhoid vaccine
    6312 Rickettsia vaccines
    6313 Viral vaccines
      D12206 Tick-borne encephalitis vaccine
      D05313 Japanese encephalitis vaccine (JAN); Freeze-dried japanese encephalitis vaccine (JAN)
      D05182 Influenza HA vaccine (JP19)
      D12874 Influenza vaccine live, intranasal
      D06475 Adsorbed hepatitis B vaccine (JP19)
      D08778 Freeze-dried, inactivated hepatitis A vaccine (JAN)
      D04866 Freeze-dried live attenuated measles vaccine (JP19)
      D05089 Freeze-dried live attenuated mumps vaccine (JP19)
      D10193 Live attenuated human rota virus vaccine, oral
      D10211 Rotavirus vaccine, live, oral, pentavalent
      D06512 Freeze-dried live attenuated rubella vaccine (JP19)
      D08777 Freeze-dried live attenuated varicella vaccine
      D11562 Freeze-dried recombinant herpes zoster vaccine (prepared from Chinese hamster ovary cells)
      D06347 Yellow fever vaccine (USP)
      D10192 Recombinant adsorbed quadrivalent human papillomavirus virus-like particle vaccine (yeast origin)
      D10212 Recombinant adsorbed bivalent human papillomavirus-like particle vaccine (derived from Trichoplusia ni cells)
      D11863 Human papillomavirus 9-valent vaccine, recombinant
      D11971 Tozinameran (JAN)
      D12114 Elasomeran (JAN); Andusomeran (JAN); Elasomeran (JAN) and imelasomeran (JAN); Elasomeran (JAN) and davesomeran (JAN)
      D12610 Ufrenmeran (JAN/INN); Tegrenmeran (JAN); Bemremeran (JAN)
      D12336 SARS-CoV-2 Spike glycoprotein vaccine antigen nvx-cov2373
      D06511 Freeze-dried smallpox vaccine prepared in cell culture (JP19)
      D12607 Respiratory syncytial virus vaccine
      D05248 Freeze-dried inactivated tissue culture ravies vaccine (JP19)
      D05543 Poliovirus vaccine inactivated (USP)
      D12738 Zapomeran (JAN/INN)
    6314 Leptospira vaccines
    6319 Others
  632 Toxins, toxoids
    6321 Toxins
    6322 Toxoids
      D05316 Tetanus toxoid adsorbed (USP); Adsorbed tetanus toxoid (JP19)
  633 Antitoxins, anti-leptospiral sera
    6331 Antitoxins
      D03925 Freeze-dried diphtheria antitoxin, equine (JP19)
      D05187 Gas gangrene antitoxin, equine (JAN)
      D05317 Freeze-dried habu antivenom, equine (JP19)
      D05368 Freeze-dried botulism antitoxin, equine (JP19)
      D05372 Freeze-dried mamushi antivenom, equine (JP19)
      D11173 Freeze-dried botulisum antitoxin, type E
    6332 Anti-leptospiral sera
  634 Human blood preparations
    6341 Whole blood preparations
      D06467 Whole human blood (JP19)
    6342 Blood components preparations
      D06498 Concentrated human blood platelet
      D08818 Concentrated frozen-thawed human red blood cells
      D08819 Synthetic blood
      D08820 Fresh-frozen human plasma
      D08821 Human red blood cells
      D08822 Washed human red blood cells
    6343 Plasma preparations
      D08795 Human antithrombin III, freeze-dried concentrated
      D08796 Human activated protein C, freeze-dried concentrated
      D11965 alpha 1-Antitrypsin
      D08792 Freeze-dried human fibrinogen
      D08798 Freeze-dried human blood-coagulation factor VIII
      D10227 Turoctocog alfa (INN); Turoctocog alfa (genetical recombination) (JAN)
      D12421 Freeze-dried activated human blood coagulation factor VII concentrate containing factor X
      D05201 Nonacog alfa (USAN/INN); Nonacog alfa (genetical recombination) (JAN)
      D08794 Human blood-coagulation factor IX complex, dried
      D08797 Freeze-dried human blood-coagulation factor IX
      D10757 Nonacog beta pegol (INN); Nonacog beta pegol (genetical recombination) (JAN)
      D00172 Eptacog alfa (INN); Eptacog alfa (activated) (genetical recombination) (JAN)
      D08802 Human blood-coagulation factor XIII fraction, dried
      D10532 Catridecacog (INN); Catridecacog (genetical recombination) (JAN)
      D05424 Human serum albumin (genetical recombination) (JAN)
      D05526 Plasma protein fraction (USP)
      D08780 Human C1 inactivator, freeze-dried concentrated
      D13027 pH4-Treated acidic normal human immunoglovulin and vorhyaluronidase alfa (genetical recombination)
      D06458 Globulin, immune (USP); Human normal immunoglobulin (JP19)
      D08779 pH4 Treated human normal immunoglobulin
      D08783 Polyethylene glycol treated human normal immunoglobulin
      D08785 Freeze-dried ion-exchange-resin treated human normal immunoglobulin
      D08786 Freeze-dried sulfonated human normal immunoglobulin
      D08788 Freeze-dried polyethylene glycol treated human normal immunoglobulin
      D08782 Polyethylene glycol treated human anti-tetanus immunoglobulin
      D08791 Freeze-dried human anti-tetanus immunoglobulin
      D08801 Human anti-tetanus immunoglobulin
      D08781 Polyethylene glycol treated human anti-HBs immunoglobulin
      D08789 Freeze-dried human anti-D (Rho) immunoglobulin
      D08790 Freeze-dried human anti-HBs immunoglobulin
      D08793 Human blood-coagulation factor eight inhibitor bypassing activity complex, dried
      D08799 Human anti-HBs immunoglobulin
      D08800 Human haptoglobin
      D10884 Human prothrombin complex, freeze-dried concentrated
    6344 Blood preparations for diagnostic use
    6349 Others
      D10684 Antithrombin gamma (INN); Antithrombin gamma (genetical recombination) (JAN)
      D05409 Rurioctocog alfa (genetical recombination) (JAN)
      D10539 Efraloctocog alfa (genetical recombination) (JAN)
      D10758 Turoctocog alfa pegol (genetical recombination) (JAN)
      D10759 Damoctocog alfa pegol (INN); Damoctocog alfa pegol (genetical recombination) (JAN)
      D10760 Rurioctocog alfa pegol (genetical recombination) (JAN)
      D10771 Octocog beta (genetical recombination) (JAN)
      D10818 Lonoctocog alfa (INN); Lonoctocog alfa (genetical recombination) (JAN)
      D10831 Susoctocog alfa (INN); Susoctocog alfa (genetical recombination) (JAN)
      D10842 Simoctocog alfa (INN); Simoctocog alfa (genetical recombination) (JAN)
      D12441 Efanesoctocog alfa (INN); Efanesoctocog alfa (genetical recombination) (JAN)
      D10522 Eftrenonacog alfa (INN); Eftrenonacog alfa (genetical recombination) (JAN)
      D10770 Albutrepenonacog alfa (INN); Albutrepenonacog alfa (genetical recombination) (JAN)
      D08681 Vonicog alfa (USAN); Vonicog alfa (genetical recombination) (JAN)
      D10821 Emicizumab (USAN/INN); Emicizumab (genetical recombination) (JAN)
      D11847 Concizumab (USAN); Concizumab (genetical recombination) (JAN)
      D11261 Marstacimab (USAN); Marstacimab (genetical recombination) (JAN)
      D10003 Hemin (JAN)
      D08812 Factor XIII with fibrinogen
      D12591 Fibrinogen and thrombin
  635 Biological test preparations
    6351 Antibodies
      D08803 Varicella virus antigen
    6352 Serums for diagnostic use
    6353 Complements and hemolysins
    6359 Others
  636 Mixed biological preparations
    6361 Vaccine and toxoid mixtures
      D05257 Adsorbed diphtheria-tetanus combined toxoid (JP19)
      D12585 Adsorbed diphtheria-purified pertussis-tetanus-inactivate polio-haemophilus type b conjugate combined vaccine
      D05356 Adsorbed diphtheria-purified pertussis-tetanus combined vaccine (JP19)
    6369 Others
      D13293 Freeze-dried live attenuated measles-mumps-rubella combined vaccine
      D08804 Freeze-dried live attenuated measles-rubella combined vaccine
  639 Miscellaneous
    6391 Antiallergic preparations with tubercle bacilli
      D06466 Freeze-dried BCG for intravesical use
    6392 Schwartzman filtrate
    6393 Purified tuberculin
      D06256 Tuberculin (USP)
    6399 Others
      D03305 Interferon alfa (NAMALWA) (JP19); Interferon alfa (BALL-1) (JAN); Interferon alfa (human leukocyte) (JAN); Interferon alfa (INN)
      D03357 Interferon gamma-1a (genetical recombination) (JAN)
      D04554 Interferon beta-1a (USAN); Interferon beta-1a (genetical recombination) (JAN)
      D00746 Interferon beta-1b (USAN/INN); Interferon beta-1b (genetical recombination) (JAN)
      D02747 Peginterferon alfa-2a (USAN/INN); Peginterferon alfa-2a (genetical recombination) (JAN)
      D09190 Anti-human thymocyte immunoglobulin, rabbit (JAN)
      D03058 Basiliximab (USAN/INN); Basiliximab (genetical recombination) (JAN)
      D02934 Anakinra (USAN/INN); Anakinra (genetical recombination) (JAN)
      D02596 Tocilizumab (USAN/INN); Tocilizumab (genetical recombination) (JAN); Tocilizumab (genetical recombination) [Tocilizumab biosimilar 1] (JAN); Tocilizumab (genetical recombination) [Tocilizumab biosimilar 2] (JAN)
      D11079 Satralizumab (USAN/INN); Satralizumab (genetical recombination) (JAN)
      D11757 Inebilizumab (USAN/INN); Inebilizumab (genetical recombination) (JAN)
      D03940 Eculizumab (USAN/INN); Eculizumab (genetical recombination) (JAN)
      D11054 Ravulizumab (USAN/INN); Ravulizumab (genetical recombination) (JAN)
      D11530 Sutimlimab (USAN/INN); Sutimlimab (genetical recombination) (JAN)
      D11696 Crovalimab (USAN/INN); Crovalimab (genetical recombination) (JAN)
      D11876 Efgartigimod alfa (USAN/INN); Efgartigimod alfa (genetical recombination) (JAN)
      D12684 Efgartigimod alfa and hyaluronidase
      D12182 Rozanolixizumab (USAN/INN); Rozanolixizumab (genetical recombination) (JAN)
      D11666 Nipocalimab (USAN); Nipocalimab (genetical recombination) (JAN)
      D02749 Teceleukin (USAN); Teceleukin (genetical recombination) (JP19)
      D08806 Histamine dihydrochloride and human normal immunoglobulin
      D08808 Anti-human thymocyte immunoglobulin, equine (JAN)
64 Parasitics (systemic)
  641 Antiprotozoans
    6411 Aminoquinolines
    6412 Oxyquinolines
    6413 Iodoquinolines
    6414 Acridines
    6415 Quinines
    6416 Aminitrozols
    6417 Carbamazines
    6418 Alkaloids
    6419 Others
      D00409 Metronidazole (JP19/USP/INN)
      D00868 Paromomycin sulfate (JAN/USP)
      D01426 Tinidazole (JP19/USP/INN)
      D00285 Co-Trimoxazole (BAN)
      D05908 Spiramycin (JAN/USAN/INN)
      D02126 Primaquine phosphate (JAN/USP)
      D02472 Atovaquone and proguanil hydrochloride
      D00831 Mefloquine hydrochloride (JP19/USP)
      D02484 Artemether and lumefantrine
      D00834 Pentamidine isethionate (USP); Pentamidine isetionate (JAN)
  642 Anthelmintics
    6421 Resorcins
    6422 Thymols
    6423 Naphthols
    6424 Santonins
    6425 Digenea
    6426 Ascaridoles and Chenopodium oils
    6427 Crude drugs
    6428 Piperazines
      D00803 Diethylcarbamazine citrate (JP19/USP)
    6429 Others
      D00804 Ivermectin (JAN/USP/INN)
      D00471 Praziquantel (JAN/USP/INN)
      D00368 Mebendazole (JAN/USP/INN)
      D00134 Albendazole (JAN/USP/INN)
      D00486 Pyrantel pamoate (JP19/USP)
      D08357 Phenothrin (INN)
  649 Miscellaneous
    6490 Miscellaneous
69 Other agents against pathogenic organisms and parasites
  690 Other agents against pathogenic organisms and parasites
    6900 Other agents against pathogenic organisms and parasites

7 Agents not mainly for therapeutic purpose
71 Dispensing medicines
  711 Excipients
    7111 Lactoses
      D03226 Lactose hydrate (JP19); Lactose monohydrate (NF)
    7112 Starches
      D05297 Corn starch (JP19); Starch, corn (NF)
      D05318 Potato starch (JP19); Starch, potato (NF)
    7113 Talcs
      D01084 Talc (JP19/USP)
    7119 Others
      D02779 Acacia (JP19/NF); Powdered acacia (JP19)
  712 Ointment bases
    7121 Oil bases
      D05042 Mineral oil (USP); Liquid paraffin (JP19)
      D03311 Olive oil (JP19/NF)
      D03314 Sesame oil (JP19/NF)
      D04962 Soybean oil (JP19/USP)
      D04968 Yellow beewax (JP19); Wax, Yellow (NF)
      D04969 White beeswax (JP19); Wax, white (NF)
      D05239 Ointment, white (USP); White ointment (JP19)
      D05287 Simple ointment (JP19)
      D05304 Petrolatum, white (USP); White petrolatum (JP19)
      D05331 Petrolatum (USP); Yellow petrolatum (JP19)
      D05332 Hydrophilic petrolatum (JP19)
    7122 Emulsion bases
      D04662 Lanolin (USP); Purified lanolin (JP19)
      D05237 Ointment, hydrophilic (USP); Hydrophilic cream (JP19)
      D05354 Absorptive cream (JP19)
    7123 Aqueous bases
      D06418 Macrogol ointment (JP19)
      D06419 Macrogol 400 (JP19)
      D06420 Macrogol 1500 (JP19)
      D06421 Macrogol 4000 (JP19)
    7124 Colloidal bases
    7129 Others
      D09218 Liquid paraffin and polyethylene resin
  713 Solvents
    7131 Purified water
      D00001 Water (JP19/USP); Purified water (JP19); Purified water in containers (JP19); Water, purified (USP); Sterile purified water in containers (JP19); Water for injection (JP19); Water for injection in containers (JP19)
    7132 Salt solutions
    7133 Ethanols
    7134 Ethers
    7139 Others
      D00078 Propylene glycol (JP19/USP)
  714 Flavorings, deodorants, coloring agents
    7141 Synthetic sweeteners
    7142 Syrups
      D05286 Simple syrup (JP19); Syrup (NF)
    7143 Herbal medicines
      D04154 Fennel oil (JP19/NF)
      D08809 Aromatic powder
    7144 Organic coloring agents
    7145 Inorganic coloring agents
    7149 Others
      D01222 Citric acid monohydrate (USP); Citric acid hydrate (JP19)
      D01781 Sodium citrate hydrate (JP19)
      D00111 Lactic acid (JP19/USP)
      D00025 Sucrose (JP19/NF); White soft sugar (JP19); Sugar, compressible (NF); Sugar, confectioner's (NF); Sugar spheres (NF)
      D00064 l-Menthol (JP19)
      D00103 Tartaric acid (JP19/NF)
      D02192 Saccharin sodium (USP); Saccharin sodium hydrate (JP19)
      D04410 Mentha water (JP19)
      D05764 Rose oil (NF)
      D06461 Mentha oil (JP19)
      D06776 Honey (JP19); Honey, purified (NF)
  715 Emulsifying agents
    7150 Emulsifying agents
      D03091 Benzoin (JP19/USP)
  719 Miscellaneous
    7190 Miscellaneous
      D02057 Hydrochloric acid (JP19/USP)
      D02056 Sodium chloride (JP19/USP)
      D02277 Sodium benzoate (JP19/NF)
      D01781 Sodium citrate hydrate (JP19)
      D00108 Iodine (JP19/USP)
      D00010 Acetic acid, glacial (USP); Acetic acid (JP19/NF); Glacial acetic acid (JP19)
      D00038 Benzoic acid (JP19/USP)
      D01168 Potassium hydroxide (JP19/NF)
      D01169 Sodium hydroxide (JP19/NF)
      D04133 Fat, hard (NF)
72 Intracorporeal diagnostic agents
  721 X-ray contrast media
    7211 Iodates
      D01940 Meglumine sodium amidotrizoate (JP19)
      D03604 Iodine addition products of the ethylesters of the fatty acids obtained from poppyseed oil
    7212 Barium salts
      D02052 Barium sulfate (JP19/USP)
    7213 Adjuncts for contrast media
      D03265 Magnesium citrate (JAN/USP)
      D03901 Sodium bicarbonate and tartaric acid
    7214 Mixed preparations
      D01940 Meglumine sodium amidotrizoate (JP19)
    7219 Others
      D01817 Iohexol (JP19/USP/INN)
      D01797 Iopamidol (JP19/USP)
      D01893 Iopromide (JAN/USP/INN)
      D01714 Iotrolan (JAN/USAN/INN)
      D01555 Ioversol (JAN/USP/INN)
      D01474 Iodixanol (JAN/USP/INN)
      D01719 Iomeprol (JAN/USAN/INN)
      D03902 Iotroxate meglumine
  722 Various function testing reagents
    7221 Diagnostic reagents for digestive function
    7222 Diagnostic reagents for circulatory function
      D00999 Acetylcholine chloride (JP19/USP/INN)
      D01342 Indocyanine green (JP19/USP)
    7223 Diagnostic reagents for endocrine function
      D01126 Arginine hydrochloride (USP); L-Arginine hydrochloride (JP19)
      D03267 Gonadorelin diacetate (JP19)
      D03358 Teriparatide acetate (JAN)
      D00410 Metyrapone (JP19/USP/INN)
      D03905 Corticorelin (human) (JAN)
      D00176 Protirelin (JP19/USAN/INN)
      D02007 Protirelin tartrate hydrate (JP19)
      D02040 Pralmorelin dihydrochloride (USAN); Pralmorelin hydrochloride (JAN)
    7224 Diagnostic reagents for liver function
      D01342 Indocyanine green (JP19/USP)
    7225 Diagnostic reagents for renal function
      D01563 Indigotindisulfonate sodium (USP); Indigocarmine (JP19)
      D01200 Phenolsulfonphthalein (JP19/NF)
      D01421 Aminohippurate sodium (USP); Sodium p-aminophippurate (JAN)
      D00171 Inulin (JAN/USP)
    7226 Diagnostic reagents for autonomic nervous system function
    7229 Others
      D00116 Glucagon (USP/INN); Glucagon (genetical recombination) (JP19)
      D01346 Bentiromide (JAN/USAN/INN)
      D00994 Edrophonium chloride (JP19/USP/INN)
      D08810 Quinine hydrochloride, sodium chloride, tartaric acid and sucrose
  729 Miscellaneous
    7290 Miscellaneous
      D00509 Phentolamine mesylate (USP); Phentolamine mesilate (JAN/INN)
      D02908 Aminolevulinic acid hydrochloride (JAN/USAN)
      D04444 Histamine dihydrochloride (USAN)
      D01901 Xenon (JAN)
      D01261 Fluorescein (JAN/USP)
      D02024 Fluorescein sodium (JP19/USP)
      D08770 Allergen extract (therapeutic)
      D01563 Indigotindisulfonate sodium (USP); Indigocarmine (JP19)
      D01342 Indocyanine green (JP19/USP)
      D04970 Methacholine chloride (JAN/USP/INN)
      D01749 Urea C13 (USP); Urea (13C) (JAN)
      D03355 Gadoterate meglumine (USAN); Meglumine gadoterate (JAN)
      D01137 Gadoteridol (JAN/USP/INN)
      D01644 Ferric ammonium citrate (JAN/USP)
      D07420 Gadobutrol (JAN/USAN/INN)
      D04288 Gadoxetate disodium (USAN); Gadoxetate sodium (JAN)
      D12906 Gadoquatrane hydrate (JAN)
      D12257 Gallium Ga 68 gozetotide (USAN); Gallium (69Ga) gozetotide (JAN)
      D03928 Ferucarbotran (JAN/USAN)
      D04337 Glucose, liquid (JAN/NF)
      D04852 Manganese chloride (USP); Manganese chloride tetrahydrate (JAN)
      D05440 Perflubutane (JAN/USAN/INN)
73 Public health agents
  731 Antiseptics
    7311 Para-oxy-benzoates
    7312 Dehydroacetate
    7319 Others
      D01039 Thymol (JP19/NF)
      D03091 Benzoin (JP19/USP)
  732 Germicides and disinfectants
    7321 Alcohols and aldehydes
      D00017 Formaldehyde (USP); Formalin (JP19)
      D01120 Glutaral (JAN/USP/INN)
      D03467 Peracetic acid
      D03470 Phtharal (JAN)
    7322 Phenols and chlorophenols
    7323 Mercury compounds
    7324 Invert soaps
      D00857 Benzalkonium chloride (JP19/NF/INN)
      D01140 Benzethonium chloride (JP19/USP/INN)
    7325 Cresols
      D06417 Saponated cresol solution (JP19)
    7326 Sterilizing soaps
    7329 Others
      D03474 Ethylene oxide
  733 Repellents
    7331 Dichlorobenzenes
    7332 Diethyl toluamides
    7333 Naphthalenes
    7339 Others
  734 Insecticides
    7341 Fenthion
    7342 Trichlorphon
    7343 Diazinon
    7344 Dichlorvos
    7345 Malathion
    7346 Fenitrothion
    7347 Pyrethrum (including synthetic agents)
    7348 Mixtures
    7349 Others
  735 Rodenticides
    7351 Coumarins
    7352 Alphanaphthylthiourea (ANTU)
    7353 Barium
    7354 Yellow phosphorus
    7355 Arsenic compounds
    7359 Others
  739 Miscellaneous
    7391 Deodorants
    7399 Miscellaneous
74 Extracorporeal diagnostic agents
  741 General testing reagents
    7411 Reagents for urine test
    7412 Reagents for stool test
    7413 Reagents for renal fluid test
    7414 Reagents for cerebrospinal fluid test
    7419 Others
  742 Blood testing reagents
    7421 Reagents for morphological and physical analysis
    7422 Reagents for hemorrhagic diathesis analysis
    7429 Others
  743 Biochemical testing reagents
    7431 Reagents for inorganic test
    7432 Reagents for protein and nitrogen constituents test
    7433 Reagents for carbohydrate test
    7434 Reagents for lipid test
    7435 Reagents for enzyme test
    7436 Reagents for vitamin test
    7439 Others
  744 Serum-immunological testing reagents
    7441 Reagents for blood type and immuno-hematological tests
    7442 Reagents for syphilis test
    7443 Reagents for nonspecific serological reaction test
    7444 Reagents for bacteria and viruses test
    7445 Reagents for dermal reaction test
    7449 Others
  745 Bacteriological testing reagents
    7451 Culture media
    7452 Media for confirmation of general properties
    7453 Test media for each bacteria genus
    7454 Test media for enterobacteria and related bacteria
    7455 Test media for pathogenic vibrio
    7456 Test media for pleuropneumonia-like organism (PPLO)
    7457 Disks
    7458 Test media for urinary tract infection
    7459 Others
  746 Patho-tissue testing reagents
    7460 Patho-tissue testing reagents
  747 Radioactive medicines
    7470 Radioactive medicines
  749 Miscellaneous
    7490 Miscellaneous
79 Other agents not mainly for therapeutic purpose
  791 Adhesive plasters
    7910 Adhesive plasters
  799 Miscellaneous
    7990 Miscellaneous
      D10793 Sodium picosulfate hydrate, magnesium oxide and citric acid, anhydrous
      D00096 Sorbitol solution (USP); D-Sorbitol (JP19); Sorbitol (NF)
      D00115 Gelatin (JP19/NF)
      D00632 Dobutamine hydrochloride (JP19/USP)
      D00045 Adenosine (JAN/USP)
      D06120 Thyrotropin alfa (USAN/INN); Thyrotropin alfa (genetical recombination) (JAN)
      D03365 Nicotine (USP)
      D06282 Varenicline tartrate (JAN/USAN)
      D00003 Oxygen (JP19/USP)
      D00004 Carbon dioxide (JP19/USP)
      D00083 Nitrogen (JP19/NF)
      D00064 l-Menthol (JP19)
      D03457 Pronase (JAN)
      D03604 Iodine addition products of the ethylesters of the fatty acids obtained from poppyseed oil
      D08814 Potassium chloride, calcium chloride hydrate, sodium chloride, magnesium chloride and Sodium bicarbonate
      D08815 Monobasic sodium phosphate monohydrate and dibasic sodium phosphate anhydrous
      D08816 Potassium chloride, sodium chloride, sodium bicarbonate and sodium sulfate, dried
      D11985 Magnesium sulfate, anhydous sodium sulfate and potassium sulfate

8 Narcotics
81 Alkaloidal narcotics
  811 Opium alkaloids
    8111 Opium
    8112 Opiates
      D03444 Opium (USP); Opium, powdered (JP19); Diluted opium powder (JP19)
    8113 Opiate tinctures and extracts
      D06499 Opium tincture (JP19)
    8114 Morphines
      D00842 Morphine sulfate (USP); Morphine sulfate hydrate (JP19)
      D02271 Morphine hydrochloride hydrate (JP19)
    8115 Codeines
      D01481 Dihydrocodeine phosphate (JP19)
      D02101 Codeine phosphate (USP); Codeine phosphate hydrate (JP19)
    8119 Others
      D00839 Hydromorphone hydrochloride (JAN/USP)
      D05462 Oxycodone hydrochloride hydrate (JP19)
      D01496 Oxymetebanol (JAN); Drotebanol (INN)
      D03445 Opium alkaloids hydrochlorides (JP19)
      D03869 Opium ipecac (JP19)
  812 Coca alkaloids
    8121 Cocaines
    8129 Others
  819 Miscellaneous
    8190 Miscellaneous
82 Non-alkaloidal narcotics
  821 Synthetic narcotics
    8211 Phenylpiperazines
      D01383 Meperidine hydrochloride (USP); Pethidine hydrochloride (JP19)
    8219 Others
      D00320 Fentanyl (JAN/USP/INN)
      D01399 Fentanyl citrate (JP19/USP)
      D01177 Remifentanil hydrochloride (JAN/USAN)
      D03855 Pethidine hydrochloride and levallorphan tartrate
      D02102 Methadone hydrochloride (JAN/USP)
  829 Miscellaneous
    8290 Miscellaneous
89 Other narcotics
  890 Other narcotics
    8900 Other narcotics
  lassification code 87 in the Japan Standard Commodity Classification
